butralin
Caenorhabditis elegans, Comparative Toxicogenomics Database, MeSH C006852

Effects on cell and tissue processes:
- butralin results in decreased hatching, in Ovum (PMID 26987796)
